Pathway: N(7)-methylguanine-tRNA biosynthesis
Organism: Anopheles gambiae (African malaria mosquito)

Class: tRNA modification

Member: tRNA (guanine-N(7)-)-methyltransferase, gene AGAP004752, UniProt Q7Q2P7, EC 2.1.1.33
  guanosine(46) in tRNA + S-adenosyl-L-methionine = N(7)-methylguanosine(46) in tRNA + S-adenosyl-L-homocysteine [RHEA:42708]
  Location: Nucleus
  Function: Catalyzes the formation of N(7)-methylguanine at position 46 (m7G46) in tRNA.
  Evidence for the pathway: by sequence model
Member: tRNA (guanine-N(7)-)-methyltransferase non-catalytic subunit wuho, gene wuho, UniProt A7UVN1
  Location: Nucleus
  Function: Required for the formation of N(7)-methylguanine at position 46 (m7G46) in tRNA. In the complex, it is required to stabilize and induce conformational changes of the catalytic subunit.
  Evidence for the pathway: by sequence model
